Reaction: H+ + NADPH + O2 + L-Amino acid <-> H2O + NADP+ + N-Hydroxy-amino acid (SABIO-RK)